Pathway figure: A modified “double-hit” induced acute lung injury model in rats and protective effects of tetramethylpyrazine on the injury via Rho/ROCK pathway
Paper: A modified “double-hit” induced acute lung injury model in rats and protective effects of tetramethylpyrazine on the injury via Rho/ROCK pathway. Shidi Zhao, et al. Int J Clin Exp Pathol. 2015;8(5):4581-4587. PMC4503020, Figure 7
Possible Homo sapiens genes, matched automatically to the figure's text: IRF6, ROCK2, EMP1, MLC1, RHOD, ROCK1

Caption: The proposed signaling network of TMP-induced Rho/Rho kinase pathway regulation and endothelial barrier protection against neutrophil transendothelial migration (PMN, polymorphonuclear leukocyte; MLC, myosin light chain; MLCP, MLC phosphatase; P, phosphorylated; (+): increase).
